Kennedy pathway (SABIO-RK pathway)

1. CDPethanolamine + 1,2-Diacyl-sn-glycerol <-> CMP + Phosphatidylethanolamine
   ethanolaminephosphotransferase (EC 2.7.8.1): Bos taurus SELENOI (Q17QM4); Homo sapiens SELENOI (Q9C0D9), CEPT1 (Q9Y6K0); Saccharomyces cerevisiae CPT1 (P17898), EPT1 (P22140)
   activators (+): Phosphatidylcholine
   inhibitors (-): CDPcholine
   cofactors: Dioleoylphosphatidylcholine; Mg2+; Mn2+
2. CDPcholine + 1,2-Diacyl-sn-glycerol <-> CMP + Phosphatidylcholine
   diacylglycerol cholinephosphotransferase (EC 2.7.8.2): Homo sapiens CEPT1 (Q9Y6K0); Ricinus communis; Saccharomyces cerevisiae CPT1 (P17898), EPT1 (P22140); Secale cereale
   ethanolaminephosphotransferase (EC 2.7.8.1): Bos taurus SELENOI (Q17QM4)
   inhibitors (-): CDPethanolamine; Chelerythrine; R59949
   cofactors: Dioleoylphosphatidylcholine; Mg2+; Mn2+